EC 3.2.1.57: isopullulanase (BRENDA)

Sakano, Y.; Higuchi, M.; Kobayashi, T. Pullulan 4-glucanohydrolase from Aspergillus niger (1972), Arch. Biochem. Biophys., 153, 180-187.
Organisms: Aspergillus niger
Natural substrates and products: pullulan + H2O -> isopanose + (Glc)4 (product: small amount)
Substrates and products: alpha-glucosylmaltotriose + H2O -> isomaltose + maltose; alpha-maltosylmaltose + H2O -> isopanose + glucose; panose + H2O -> isomaltose + glucose
Specific activity: 480 µmol/min/mg
Molecular weight: 74000 Da (gel filtration)
pH optimum: 3-3.5
Temperature optimum: 40 °C (at pH 3.5)
pH stability: 2-8 (5°C, 24 h)
Thermal stability: 50 °C (30 min at pH 3.7-4.5)

Okada, G.; Takayanagi, T.; Miyahara, S.; Sawai, T. An isomalto-dextranase accompanied by isopullulanase activity from Arthrobacter globiformis T6 (1988), Agric. Biol. Chem., 52, 829-836.
Organisms: Arthrobacter globiformis, Arthrobacter globiformis T6
Protein: T6, single enzyme with G2-dextranase EC 3.2.1.94 and isopullanase activity [Arthrobacter globiformis]
Natural substrates and products: pullulan + H2O -> isopanose + (Glc)6 [Arthrobacter globiformis, Arthrobacter globiformis T6]
Inhibitors (-): Ag+ (5 mM, partial inhibition) [Arthrobacter globiformis]; Fe3+ (5 mM completeinactivation) [Arthrobacter globiformis]; Hg2+ (5 mM complete inactivation) [Arthrobacter globiformis]; KMnO4 (5 mM complete inactivation) [Arthrobacter globiformis]; N-bromosuccinimide (5 mM complete inactivation) [Arthrobacter globiformis]
pH optimum: 4.8 [Arthrobacter globiformis]
pH range: 2.8-8 (4°C) [Arthrobacter globiformis]; 4.1-8 (45°C) [Arthrobacter globiformis]
Temperature optimum: 60 °C [Arthrobacter globiformis]
Thermal stability: 50 °C (below completely stable) [Arthrobacter globiformis]; 70 °C (10 min, 80% loss of activity) [Arthrobacter globiformis]; 80 °C (inactivated) [Arthrobacter globiformis]
Oxidation stability: photooxidation in presence of Rose Bengal [Arthrobacter globiformis]

Sakano.Y.; Masuda, N.; Kobayashi, T. Hydrolysis of pullulan by a novel enzyme from Aspergillus niger (1972), Agric. Biol. Chem., 35, 971-973.
Organisms: Aspergillus niger
Natural substrates and products: pullulan + H2O -> isopanose + (Glc)4
pH optimum: 3.5-4
Temperature optimum: 30-40 °C
pH stability: 4-7

Aoki, H.; Yopi; Padmajanti, A.; Sakano, Y. Two components of cell-bound isopullulanase from Aspergillus niger ATCC 9642 - Their purification and enzymatic properties (1996), Biosci. Biotechnol. Biochem., 60, 1795-1798.
Organisms: Aspergillus niger
Protein: ATCC 9642, IPU F1 and IPU F2
Natural substrates and products: pullulan + H2O -> isopanose + (Glc)4
Substrates and products: alpha-maltosylmaltose + H2O -> isopanose + glucose; panose + H2O -> isomaltose + glucose
Inhibitors (-): Fe3+; N-bromosuccinimide
Specific activity: 27 µmol/min/mg (F2); 27.3 µmol/min/mg (F1)
Localisation: cell bound; extracellular
Post-translational modification: glycoprotein
Molecular weight: 59000 Da (F1 and F2 deglycosylated); 69000 Da (F2, SDS-PAGE); 71000 Da (F1, SDS-PAGE)
pH optimum: 3-4
Temperature optimum: 40 °C (F2 at pH 3.5); 45 °C (F1 at pH 3.5)
pH stability: 2-7 (at 4°C 12 h)
Thermal stability: 35 °C (F2, below, 30 min at pH 3.5); 45 °C (F1, below, 30 min at pH 3.5); 55 °C (F2, loss of activity); 60 °C (F1, loss of activity)

Aoki, H.; Yopi; Sakano, Y. Molecular cloning and heterologous expression of the isopullulanase gene from Aspergillus niger A.T.C.C. 9642 (1997), Biochem. J., 323, 757-764.
Organisms: Aspergillus niger
Protein: ATCC 9642, IPU F1 and IPU F2
Natural substrates and products: pullulan + H2O -> isopanose + (Glc)4
Substrates and products: panose + H2O -> isomaltose + glucose
Localisation: cell bound; extracellular
Post-translational modification: glycoprotein (N-glycosylated)
Molecular weight: 59000 Da; 91000 Da (recombinant enzyme, SDS-PAGE)
pH optimum: 3.5 (recombinant enzyme)
Temperature optimum: 40-45 °C (recombinant enzyme)
pH stability: 3-7 (recombinant enzyme, at 4°C 12 h)

Sakano.Y.; Masuda, N.; Kobayashi, T. Isopullanase from Arthrobacter globiformis T6 (1977), Agric. Biol. Chem., 41, 909-910.
Organisms: Arthrobacter globiformis
Natural substrates and products: pullulan + H2O -> isopanose + (Glc)6
pH optimum: 4.5
Temperature optimum: 60 °C
Thermal stability: 60 °C (30 min, stable up to)

Ball, D.H.; Wiley, B.J.; Reese, E.T. Effect of substitution at C-6 on the susceptibility of pullulan to pullulanases. Enzymatic degradation of modified pullulans (1992), Can. J. Microbiol., 38, 324-327.
Organisms: Aspergillus niger
Substrates and products: azidopullulan + H2O -> ?

Akeboshi, H.; Kashiwagi, Y.; Aoki, H.; Tonozuka, T.; Nishikawa, A.; Sakano, Y. Construction of an efficient expression system for Aspergillus isopullulanase in Pichia pastoris, and a simple purification method (2003), Biosci. Biotechnol. Biochem., 67, 1149-1153.
Organisms: Aspergillus niger
Protein: strain ATCC 9642
Substrates and products: 4(2)-alpha-isomaltosylisomaltose + H2O -> ? (cleaves the alpha-1,4-glycosidic linkage of the panose motif); 4(3)-alpha-panosylpanose + H2O -> ? (cleaves the alpha-1,4-glycosidic linkage of the panose motif); 6(2)-alpha-isomaltosylmaltose + H2O -> ? (isomaltotriosylglucose, cleaves the alpha-1,4-glycosidic linkage of the panose motif); 6(2)-alpha-maltosylmaltose + H2O -> ? (cleaves the alpha-1,4-glycosidic linkage of the panose motif); 6(3)-alpha-glucosylmaltotriose + H2O -> ? (cleaves the alpha-1,4-glycosidic linkage of the panose motif); recombinant IPU hydrolyzes various substrates containing the structure of panose indicating a strict subsite recognition of the panose motif, cleaves the alpha-1,4-glycosidic linkage; panose + H2O -> isomaltose + glucose (cleaves the alpha-1,4-glycosidic linkage); pullulan + H2O -> isopanose (cleaves the alpha-1,4-glycosidic linkage)
Specific activity: 25.2 µmol/min/mg (pH 3.5, 40°C, recombinant IPU expressed in Pichia pastoris)
Post-translational modification: glycoprotein (recombinant IPU expressed in Pichia pastoris GS115 has a higher carbohydrate content, 41%, than native IPU, 12-15%, or recombinant IPU expressed in Aspergillus oryzae M-2-3, 34%)
pH optimum: 3.5 (assay at)
Temperature optimum: 40 °C (assay at)
pH stability: 2.4-7 (recombinant IPU expressed in Pichia pastoris, at 4°C, retains pullulan-hydrolyzing activity for 12 hours)
Cloning: ipuA gene, expression in Pichia pastoris GS115
Purification: recombinant IPU expressed in Pichia pastoris
Names used: IPU

Roy, A.; Ben Messaoud, E.; Bejar, S. Isolation and purification of an acidic pullulanase type II from newly isolated Bacillus sp. US149 (2003), Enzyme Microb. Technol., 33, 720-724.
Organisms: Bacillus sp. (in: Bacteria), Bacillus sp. (in: Bacteria) US149
Protein: likely belonging to Bacillus naganoensis [Bacillus sp. (in: Bacteria), Bacillus sp. (in: Bacteria) US149]
Substrates and products: not: amylose, maltoheptaose, starch, amylopectin [Bacillus sp. (in: Bacteria), Bacillus sp. (in: Bacteria) US149]; pullulan + H2O -> isopanose (IPU degrades alpha-1,4-glycosidic linkage from the reducing end adjacent to alpha-1,6-glycosidic linkage in pullulan) [Bacillus sp. (in: Bacteria), Bacillus sp. (in: Bacteria) US149]
Specific activity: 9.6 µmol/min/mg (pH 5, 60°C) [Bacillus sp. (in: Bacteria)]
Subunits: dimer (2 * 95000, SDS-PAGE) [Bacillus sp. (in: Bacteria)]
Molecular weight: 95000 Da (2 * 95000, SDS-PAGE) [Bacillus sp. (in: Bacteria)]; 200000 Da (gel filtration) [Bacillus sp. (in: Bacteria)]
pH optimum: 5 [Bacillus sp. (in: Bacteria)]
pH range: 4.5-5.6 (active in the range) [Bacillus sp. (in: Bacteria)]
Temperature optimum: 60 °C [Bacillus sp. (in: Bacteria)]
pH stability: 5 (retains activity below pH 5) [Bacillus sp. (in: Bacteria)]
Thermal stability: calcium does not increase the thermostability [Bacillus sp. (in: Bacteria)]; 60 °C (60 min, 16% loss of activity) [Bacillus sp. (in: Bacteria)]; 70 °C (60 min, 30% loss of activity) [Bacillus sp. (in: Bacteria)]; 80 °C (pH 5, half-life: 48 min) [Bacillus sp. (in: Bacteria)]; 90 °C (pH 5, half-life: 20 min) [Bacillus sp. (in: Bacteria)]
Storage: 4°C, no major loss of activity [Bacillus sp. (in: Bacteria)]
Purification: 3fold [Bacillus sp. (in: Bacteria)]
Names used: IPU [Bacillus sp. (in: Bacteria)]; classified under pullulanase type II [Bacillus sp. (in: Bacteria)]

Padmajanti, A.; Tonozuka, T.; Sakano, Y. Deglycosylated isopullulanase retains enzymatic activity (2000), J. Appl. Glycosci., 47, 287-292.
Organisms: Aspergillus niger
Protein: strain ATCC 9642
Substrates and products: panose + H2O -> ?; pullulan + H2O -> isopanose (very strict substrate specificity, preferred over panose)
KM: kinetic parameters for deglycosylated recombinant IPU with a sugar content of 13.8%, 6.8% and 2.1%, respectively, deglycosylation decreases the kinetic parameters, except Km for pullulan; 0.88 mM for pullulan (40°C, recombinant IPU); 39.2 mM for panose (40°C, recombinant IPU)
Post-translational modification: glycoprotein (the sugar content of native IPU is 12.4-15.3%, that of recombinant IPU is 33.8%, deglycosylated enzyme by endoglycosidase H with a sugar content of 2.1% retains 65% of its original activity, kinetics of deglycosylated IPU, hybrid- and/or high-mannose types)
Subunits: x * 59000, deglycosylated recombinant IPU, SDS-PAGE
Molecular weight: 59000 Da (x * 59000, deglycosylated recombinant IPU, SDS-PAGE)
pH optimum: 3.5 (deglycosylated recombinant IPU, native IPU has a similar pH-optimum)
Temperature optimum: 35-40 °C (deglycosylated recombinant IPU, native IPU has a similar optimum temperature)
pH stability: 3-7 (deglycosylated recombinant IPU, stable)
Thermal stability: 40 °C (deglycosylated recombinant IPU, stable up to 40°C, native IPU has a similar thermal stability)
Cloning: ipuA gene, expression in Aspergillus oryzae M-2-3
Names used: IPU

Akeboshi, H.; Tonozuka, T. Insights into the reaction mechanism of glycosol hydrolase family 49. Site-directed mutagenesis and substrate preference of isopullulanase (2004), Eur. J. Biochem., 271, 4420-4427.
Organisms: Aspergillus niger
Substrates and products: panose + H2O -> isomaltose + glucose; pullulan + H2O -> isopanose + ?
KM: 160 mM for panose (pH 3.5, 40°C, wild-type enzyme); 920 mM for panose (pH 3.5, 40°C, mutant enzyme W402F)
kcat: 0.36 s-1 for panose (mutant enzyme W402F); 180 s-1 for panose (wild-type enzyme)
Variants: D353N (enzyme shows no activity with pullulan and panose as substrate); D372N (enzyme shows no activity with pullulan and panose as substrate); D373N (enzyme shows no activity with pullulan and panose as substrate); E273N (45% of wild-type activity with pullulan as substrate, 74% of wild-type activity with panose as substrate); E356Q (38% of wild-type activity with pullulan as substrate, 50% of wild-type activity with panose as substrate); W240F (130% of wild-type activity with pullulan as substrate, 160% of wild-type activity with panose as substrate); W31F (38% of wild-type activity with pullulan as substrate, 140% of wild-type activity with panose as substrate); W32F (90% of wild-type activity with pullulan as substrate, 120% of wild-type activity with panose as substrate); W402F (0.4% of wild-type activity with pullulan as substrate, 0.1% of wild-type activity with panose as substrate)
Purification: wild-type and mutant enzymes

Mizuno, M.; Koide, A.; Yamamura, A.; Akeboshi, H.; Yoshida, H.; Kamitori, S.; Sakano, Y.; Nishikawa, A.; Tonozuka, T. Crystal structure of Aspergillus niger isopullulanase, a member of glycoside hydrolase family 49 (2008), J. Mol. Biol., 376, 210-220.
Organisms: Aspergillus niger, Aspergillus niger ATCC 9642
Protein: ipuA (O00105) (ATCC9642) [Aspergillus niger, Aspergillus niger ATCC 9642]
Substrates and products: pullulan + H2O -> isopanose + ? (Asp353, Asp372 and Asp373 are the catalytic residues of IPU) [Aspergillus niger, Aspergillus niger ATCC 9642]
Crystal structure: for crystallization, the enzyme is treated with endoglycosidase Hf, by hanging drop vapor-diffusion method, unliganded and isopanose-complexed forms of IPU, both solved at 1.7 A resolution. Unliganded IPU belongs to space group P212121, which contains two molecules and 1273 water molecules in an asymmetric unit. IPU is composed of domains N and C joined by a short linker, with electron density maps for 11 or 12 N-acetylglucosamine residues per molecule. Domain N consists of 13 beta-strands and forms a beta-sandwich. Domain C, where the active site is located, forms a right-handed beta-helix. Overall conformation of IPU in complex with isopanose is essentially identical with that of unliganded IPU [Aspergillus niger]
Cloning: recombinant IPU produced by Pichia pastoris [Aspergillus niger]
Names used: IPU [Aspergillus niger]; pullulan 4-glucanohydrolase [Aspergillus niger]

Miyazaki, T.; Yashiro, H.; Nishikawa, A.; Tonozuka, T. The side chain of a glycosylated asparagine residue is important for the stability of isopullulanase (2015), J. Biochem., 157, 225-234.
Organisms: Aspergillus brasiliensis, Aspergillus brasiliensis ATCC 9642
Protein: ipuA (O00105) (formerly Aspergillus niger ATCC 9642) [Aspergillus brasiliensis, Aspergillus brasiliensis ATCC 9642]
Substrates and products: pullulan + H2O -> isopanose (the enzyme cleaves the alpha(1,4) glucosidic linkage using an inverting mechanism and liberating D-glucose; product: trisaccharide [Glc-alpha(1,4)-Glc-alpha(1,6)-Glc]) [Aspergillus brasiliensis, Aspergillus brasiliensis ATCC 9642]
Function: evolution (the enzyme belongs to the glycoside hydrolase family 49 (GH49)) [Aspergillus brasiliensis]
Post-translational modification: glycoprotein (highly N-glycosylated enzyme with 15 potential N-glycosylation sites (Asn-X-Ser/Thr), the side chain of a glycosylated asparagine residue is important for the stability of the enzyme, enzyme deglycosylation results in a decrease in thermostability. Enzyme deglycosylated with peptide-N-glycosidase F shows virtually no enzymatic activity, while a single GlcNAc residue remains following digestion with Endo H, and the activity of the Endo H-treated wild-type enzyme is 65% compared to intact, non-deglycosylated, wild-type enzyme) [Aspergillus brasiliensis]
Variants: N448A (site-directed mutagenesis, glycan-deficient variant, Asn448 is not N-glycosylated, the mutant shows reduced thermal stability compared to the wild-type enzyme) [Aspergillus brasiliensis]; S450A (site-directed mutagenesis, glycan-deficient variant, by replacing Ser450 with Ala, Asn448 is not N-glycosylated, but the Asn448 side chain remains intact, unlike the Asn448Ala mutation, the mutant shows reduced thermal stability compared to the wild-type enzyme) [Aspergillus brasiliensis]; Y440A (site-directed mutagenesis, the mutant shows reduced thermal stability compared to the wild-type enzyme) [Aspergillus brasiliensis]
pH optimum: 3.5 (assay at) [Aspergillus brasiliensis]
Temperature optimum: 25 °C (assay at) [Aspergillus brasiliensis]
Thermal stability: 46.6 °C (50% activity remaining for deglycosylated mutant N448A and for mutant Y440A) [Aspergillus brasiliensis]; 49.3 °C (50% activity remaining for mutant N448A) [Aspergillus brasiliensis]; 52 °C (50% activity remaining for deglycosylated mutant S450A) [Aspergillus brasiliensis]; 53 °C (50% activity remaining for the deglycosylated wild-type enzyme) [Aspergillus brasiliensis]; 54 °C (50% activity remaining for mutant S450A) [Aspergillus brasiliensis]; 55 °C (50% activity remaining for the wild-type enzyme) [Aspergillus brasiliensis]
Crystal structure: purified deglycosylated recombinant enzyme mutant N448A complexed with substrate isopanose, hanging drop vapour diffusion method, 20°C, mixing of 0.001 ml protein in 10 mM sodium acetate, pH 3.5, with 0.001 ml of reservoir solution containing 10-13% w/w PEG 8000, and 50 mM sodium acetate, pH 4.5-5.0, cryoprotection with 20% v/v glycerol in reservoir solution, X-ray diffraction structure determination and analysis at 2.2 A resolution, molecular replacement method, the crystal belongs to the P21 space group and contains four molecules in the asymmetric unit, substrate binding structure, overview [Aspergillus brasiliensis]
Cloning: expression of wild-type and mutant enzymes in Pichia pastoris strain GS115 [Aspergillus brasiliensis]
Purification: recombinnat wild-type and mutant enzymes from Pichia pastoris strain GS115 by hydrophobic interaction chromatography [Aspergillus brasiliensis]
Names used: IPU [Aspergillus brasiliensis]

Liu, N.N.; Chi, Z.; Liu, G.L.; Chen, T.J.; Jiang, H.; Hu, Z.; Chi, Z.M. alpha-Amylase, glucoamylase and isopullulanase determine molecular weight of pullulan produced by Aureobasidium melanogenum P16 (2018), Int. J. Biol. Macromol., 117, 727-734 .
Organisms: Aureobasidium melanogenum, Aureobasidium melanogenum P16
Protein: A0A1C9HIY7 [Aureobasidium melanogenum, Aureobasidium melanogenum P16]
Natural substrates and products: pullulan + H2O -> isopanose + ? [Aureobasidium melanogenum, Aureobasidium melanogenum P16]
Post-translational modification: glycoprotein (the enzyme has 7 glycosylation sites) [Aureobasidium melanogenum]
Subunits: x * 66864, calculated from amino acid sequence [Aureobasidium melanogenum]
pI: 4.2 (calculated from amino acid sequence) [Aureobasidium melanogenum]
Cloning: expressed in Escherichia coli DH5alpha cells [Aureobasidium melanogenum]
Names used: IPU [Aureobasidium melanogenum]